# DLG3
Type: protein
Organism: Homo sapiens
Identifier: Q92796
Protein name: MAGUK scaffold protein DLG3

Targets:
DLG3 is a component of Scribble_complex_DLG3-LLGL1_variant (complex). PMID 23397623
DLG3 is a component of Scribble_complex_DLG3-LLGL2_variant (complex). PMID 23397623
DLG3 up-regulates the activity of NMDA (protein family) by relocalization. PMID 32904533
DLG3 up-regulates the activity of NMDA receptor_2A (complex) by relocalization. PMID 32904533
DLG3 up-regulates the activity of NMDA receptor_2B (complex) by relocalization. PMID 32904533
DLG3 up-regulates the activity of NMDA receptor_2C (complex) by relocalization. PMID 32904533
DLG3 up-regulates the activity of NMDA receptor_2D (complex) by relocalization. PMID 32904533